2,3-bis-O-sesterterpanyl-sn-glycero-1-phospho-1'-myo-inositol 3-phosphate (cpd47641) in ModelSEED biochemistry

formula C59H117O14P2, charge -3, mass 1112.512; SMILES CC(C)CCC[C@@H](C)CCC[C@@H](C)CCC[C@@H](C)CCC[C@@H](C)CCOC[C@@H](COP(=O)([O-])O[C@@H]1[C@H](O)[C@H](OP(=O)([O-])[O-])[C@@H](O)[C@H](O)[C@H]1O)OCC[C@H](C)CCC[C@H](C)CCC[C@H](C)CCC[C@H](C)CCCC(C)C; InChIKey VAHJUAWEONMETI-WPKHGUNHSA-K

Synonyms: 2,3-bis-O-sesterterpanyl-sn-glycerophosphoinositol 3-phosphate; saturated C25,25 archaetidylinositol-3P

MetaCyc CPD-25560

Formed in:
- Inositol 3-phosphate + CDP-2,3-bis-O-sesterterpanyl-sn-glycerol <=> CMP + H+ + 2,3-bis-O-sesterterpanyl-sn-glycero-1-phospho-1'-myo-inositol 3-phosphate (rxn57243)
Consumed in:
- H2O + 2,3-bis-O-sesterterpanyl-sn-glycero-1-phospho-1'-myo-inositol 3-phosphate => Phosphate + 2,3-bis-O-sesterterpanyl-sn-glycero-1-phospho-1'-myo-inositol (rxn58928)